HPYR1 (Homo sapiens): relations recorded in Comparative Toxicogenomics Database

HPYR1 is affected by benzo[a]pyrene [PMID 27901495]; valproic acid [PMID 29154799].